Left side:
- decanoyl-CoA [decanoyl-CoA(4−)]: CHEBI:61430; formula C31H50N7O17P3S, charge -4; SMILES CCCCCCCCCC(=O)SCCNC(=O)CCNC(=O)[C@H](O)C(C)(C)COP(=O)([O-])OP(=O)([O-])OC[C@H]1O[C@@H](n2cnc3c(N)ncnc32)[C@H](O)[C@@H]1OP(=O)([O-])[O-]
- 2-oxoglutarate [2-oxoglutarate(2−)]: CHEBI:16810; formula C5H4O5, charge -2; SMILES O=C([O-])CCC(=O)C(=O)[O-]
- O2 [dioxygen]: CHEBI:15379; formula O2, charge 0; SMILES O=O
Right side:
- 2-hydroxydecanoyl-CoA [2-hydroxydecanoyl-CoA(4−)]: CHEBI:138292; formula C31H50N7O18P3S, charge -4; SMILES CCCCCCCCC(O)C(=O)SCCNC(=O)CCNC(=O)[C@H](O)C(C)(C)COP(=O)([O-])OP(=O)([O-])OC[C@H]1O[C@@H](n2cnc3c(N)ncnc32)[C@H](O)[C@@H]1OP(=O)([O-])[O-]
- succinate [succinate(2−)]: CHEBI:30031; formula C4H4O4, charge -2; SMILES O=C([O-])CCC(=O)[O-]
- CO2 [carbon dioxide]: CHEBI:16526; formula CO2, charge 0; SMILES O=C=O
Reaction SMILES (left to right): CCCCCCCCCC(=O)SCCNC(=O)CCNC(=O)[C@H](O)C(C)(C)COP(=O)([O-])OP(=O)([O-])OC[C@H]1O[C@@H](N2C=NC3=C(N)N=CN=C32)[C@H](O)[C@@H]1OP(=O)([O-])[O-].O=C([O-])CCC(=O)C(=O)[O-].O=O>>CCCCCCCCC(O)C(=O)SCCNC(=O)CCNC(=O)[C@H](O)C(C)(C)COP(=O)([O-])OP(=O)([O-])OC[C@H]1O[C@@H](N2C=NC3=C2N=CN=C3N)[C@H](O)[C@@H]1OP(=O)([O-])[O-].O=C([O-])CCC(=O)[O-].O=C=O
Status: approved, chemically balanced.

Enzymes curated in Swiss-Prot (4 proteins, 4 organisms):
- Homo sapiens (Human): PHYH, Phytanoyl-CoA dioxygenase, peroxisomal (O14832; physiological direction left-to-right; experimental; PMID:12031666)
- Bos taurus (Bovine): PHYH, Phytanoyl-CoA dioxygenase, peroxisomal (O18778; physiological direction left-to-right; by similarity)
- Mus musculus (Mouse): Phyh, Phytanoyl-CoA dioxygenase, peroxisomal (O35386; physiological direction left-to-right; by similarity)
- Rattus norvegicus (Rat): Phyh, Phytanoyl-CoA dioxygenase, peroxisomal (P57093; physiological direction left-to-right; by similarity)

Literature: PMID:12031666

These participants make up RHEA:54604: decanoyl-CoA + 2-oxoglutarate + O2 = 2-hydroxydecanoyl-CoA + succinate + CO2
